Network: VAV vCCI to CCR signaling
KEGG network element N01167, Homo sapiens
Type: Pathogen

[Definition]
vCCI -| (CCL3,CCL7)

[Steps]
1) vCCI inhibits (CCL3,CCL7).

[Perturbants]
* K23381 (vCCI)  vCCI; Poxvirus chemokine inhibitor

[Genes]
* CCL3; C-C motif chemokine ligand 3 (GeneID 6348)
* CCL7; C-C motif chemokine ligand 7 (GeneID 6354)

[Network maps]
* Cytokine-cytokine receptor interaction (viruses) (nt06150)

[Pathways]
* Viral protein interaction with cytokine and cytokine receptor (hsa04061)

[Diseases]
* Smallpox (H00372)

[References]
* Smith CA et al. Poxvirus genomes encode a secreted, soluble protein that preferentially inhibits beta chemokine activity yet lacks sequence homology to known chemokine receptors. Virology 236:316-27 (1997) PMID:9325239
